Organism: Homo sapiens

Regulation collected from pathway and interaction resources:
- POMC (Pro-opiomelanocortin) activates [this gene product] [CellChatDB, CellPhoneDB, CellTalkDB, Fantom5, Guide2Pharma, HINT, HPMR, HPRD, Ramilowski2015, SIGNOR, STRING, Wang, connectomeDB2020, iTALK, scConnect; PMID 11606131, 11785979, 12007532, 7774675, 8185570, 9058374, 20371771]
- AGRP (Agouti-related protein) inhibits [this gene product] [CellPhoneDB, CellTalkDB, Fantom5, Guide2Pharma, HPRD, Ramilowski2015, SIGNOR, connectomeDB2020, iTALK, scConnect; PMID 9892020, 20371771]
- ASIP (Agouti-signaling protein) inhibits [this gene product] [CellTalkDB, Cellinker, Fantom5, HPRD, Ramilowski2015, SIGNOR, connectomeDB2020, iTALK; PMID 9058374, 20371771]
- MRAP (Melanocortin-2 receptor accessory protein) inhibits [this gene product] [SIGNOR; PMID 19329486]
- MRAP2 (Melanocortin-2 receptor accessory protein 2) inhibits [this gene product] [SIGNOR; PMID 19329486]

Intercellular roles and location: cell surface, extracellular, intracellular, plasma membrane, plasma membrane transmembrane, receptor, transmembrane

Target: MC5R
Identifier: P33032
Protein name: Melanocortin receptor 5